Chlortetracycline (INN)
KEGG drug D07689
Also called: Aureomycin (TN)

Properties:
* Formula: C22H23ClN2O8
* Exact mass: 478.1143
* Mol weight: 478.88
* Source: Streptomyces aureofaciens

Efficacy:
* Antibacterial, Antiprotozoal, Protein biosynthesis inhibitor

Targets:
* 30S ribosomal subunit

Pathways of the targets:
* Ribosome (ko03010)

Interactions:
* Biosynthesis
* map00253  Tetracycline biosynthesis
* map01057  Biosynthesis of type II polyketide products

Class:
* Antibacterial
* DG01197  Tetracycline antibiotic

Classification:
* Anatomical Therapeutic Chemical (ATC) classification > A ALIMENTARY TRACT AND METABOLISM > A01 STOMATOLOGICAL PREPARATIONS > A01A STOMATOLOGICAL PREPARATIONS > A01AB Antiinfectives and antiseptics for local oral treatment > A01AB21 Chlortetracycline
* Anatomical Therapeutic Chemical (ATC) classification > D DERMATOLOGICALS > D06 ANTIBIOTICS AND CHEMOTHERAPEUTICS FOR DERMATOLOGICAL USE > D06A ANTIBIOTICS FOR TOPICAL USE > D06AA Tetracycline and derivatives > D06AA02 Chlortetracycline
* Anatomical Therapeutic Chemical (ATC) classification > J ANTIINFECTIVES FOR SYSTEMIC USE > J01 ANTIBACTERIALS FOR SYSTEMIC USE > J01A TETRACYCLINES > J01AA Tetracyclines > J01AA03 Chlortetracycline
* Anatomical Therapeutic Chemical (ATC) classification > S SENSORY ORGANS > S01 OPHTHALMOLOGICALS > S01A ANTIINFECTIVES > S01AA Antibiotics > S01AA02 Chlortetracycline
* Drug groups > Antibacterial > DG01197  Tetracycline antibiotic > DG00007  Chlortetracycline
* Antimicrobials > Antibacterials > Protein biosynthesis inhibitor > Tetracycline

Comment:
* Same as: C06571
* ATC code: A01AB21 D06AA02 J01AA03 S01AA02
* Chemical structure group: DG00007

Cross-references:
* CAS: 57-62-5
* PubChem: 51091990
* ChEBI: 27644
* PDB-CCD: CTC[PDBj]
* LigandBox: D07689
* J-GLOBAL: J4.583G
